PaP450-1, Cytochrome P450 (MITE MITE0000392; uniprot L0MXJ1, genpept AB686270.1)

Organism: Diaporthe amygdali (Fusicoccum amygdali)
Cofactors: Heme, Fe

Reaction 1: hydroxylation. C-16 hydroxylation of precursor in the Fusicoccin A biosynthetic pathway.
  CC1=C2C[C@]3(C)CCC(C(C)C)=C3C[C@@H](O)[C@@H](C)[C@H]2CC1 => CC(C)C1=C2C[C@@H](O)[C@@H](C)[C@H]3CCC(CO)=C3C[C@]2(C)CC1 (Conversion of fusicocca-2,10(14)-diene-8b-ol to fusicocca-2,10(14)-diene-8b,16-diol ) [intermediate]
  reaction SMARTS: [#6:1]-[#6:2]1-[#6:20]-[#6:19]\[#6@:18]2-[#6:3]=1-[#6:4]-[#6@:5]1(-[#6:13](-[#6:14]-[#6@@:15](\[#8:21])-[#6@:16]-2\[#6:17])=[#6:9](-[#6:10](-[#6:12])-[#6:11])-[#6:8]-[#6:7]-1)\[#6:6]>>[#6:1](-[#8])-[#6:2]1-[#6:20]-[#6:19]\[#6@:18]2-[#6:3]=1-[#6:4]-[#6@:5]1(-[#6:13](-[#6:14]-[#6@@:15](\[#8:21])-[#6@:16]-2\[#6:17])=[#6:9](-[#6:10](-[#6:12])-[#6:11])-[#6:8]-[#6:7]-1)\[#6:6]
  evidence: Heterologous expression; doi:10.1371/journal.pone.0042090

References: doi:10.1371/journal.pone.0042090